TIFA: pathway-derived functional interactions
Reactome functional interaction network. Organism: Homo sapiens.

TIFA acts on [catalysis, shared input] RPS27A, UBA52, UBB, UBC.
TIFA acts on [catalysis] UBE2N, UBE2V1.
TIFA acts on and is inhibited (-) by [catalysis, inhibition] CHUK, IKBKB, IKBKG.
TIFA is acted on by [expression control] NFKB1.
TIFA is functionally linked, without direction, to [same complex, shared input] ALPK1, MAP3K7, TAB1, TAB2, TAB3, TRAF6.
TIFA is inhibited by (-) [inhibition] USP18.